# Polyphosphate kinase (ppk, PA5242); also called ATP-polyphosphate phosphotransferase, Polyphosphoric acid kinase

Organism: Pseudomonas aeruginosa PAO1
Location: Cell inner membrane; Peripheral membrane protein
General function: Involved in catalytic activity
Specific function: Catalyzes the reversible transfer of the terminal phosphate of ATP to form a long-chain polyphosphate (polyP). Can form linear polymers of orthophosphate with chain lengths up to 1000 or more. Can also act in the reverse direction to form ATP in the presence of excess ADP. Can also use GTP instead of ATP; but the efficiency of GTP is 5% that of ATP

## Reactions
Adenosine triphosphate + (phosphate)(n) => ADP + (phosphate)(n+1)

## Metabolites
Adenosine triphosphate; ADP; Phosphate; Pyrophosphate; Triphosphate

## Gene Ontology
Component: macromolecular complex; polyphosphate kinase complex; protein complex
Function: catalytic activity; kinase activity; polyphosphate kinase activity; transferase activity; transferase activity, transferring phosphorus-containing groups
Process: cellular metabolic process; metabolic process; phosphate metabolic process; phosphorus metabolic process; polyphosphate biosynthetic process; polyphosphate metabolic process